Organism: Homo sapiens
Cofactors: NAD
EC: 4.1.1.35

## Function
Catalyzes the NAD-dependent decarboxylation of UDP-glucuronic acid to UDP-xylose. Necessary for the biosynthesis of the core tetrasaccharide in glycosaminoglycan biosynthesis.

## Reactions catalysed
Uridine diphosphate glucuronic acid => UDP-D-Xylose + Carbon dioxide

Enzyme or complex: UDP-glucuronic acid decarboxylase 1 (UXS1, UniProt Q8NBZ7)